Pathway figure: Mononuclear Phagocyte System in Homeostasis and Disease: A Role for Heme Oxygenase-1
Paper: The Mononuclear Phagocyte System in Homeostasis and Disease: A Role for Heme Oxygenase-1. Travis D. Hull, et al. Antioxid Redox Signal. 2014 Apr 10;20(11):1770-1788. PMC3961794, FIG. 1.
Candidate Homo sapiens genes, from OCR of the figure and alias matching: TLR4, MYD88, IRF3, STAT3, TYK2, JAK1

Caption: The HO-1/IL-10 axis. Evidence supports the involvement of HO-1 in both IL-10 receptor signaling and signals mediated by the MyD88-independent TLR4 pathway. The main control points appear to be STAT-3 and IRF-3, respectively, although the precise mechanisms of control remain to be addressed experimentally. See text for a discussion of these pathways. HO-1, heme oxygenase-1; IL, interleukin; IRF-3, interferon regulatory factor-3; MyD88, myeloid differentiation factor 88; TLR, toll-like receptor; STAT-3, signal transducer and activator of transcription-3.
